Reaction: H+ + NADPH + 9-cis-Retinal <-> NADP+ + 9-cis-Retinol (SABIO-RK)

Homo sapiens: retinol dehydrogenase (EC 1.1.1.105).
  - NADPH + H+ + 9-cis-Retinal => 9-cis-Retinol + NADP+; recombinant; pH 7.4, 37 °C; concentration(NADPH) 0.0005 M, Vmax 2.667e-08 ± 1.667e-09 mol s^-1 g^-1, Vmax/Km(9-cis-Retinal) 0.14 l g^-1 s^-1, Km(9-cis-Retinal) 1.9e-07 ± 4e-08 M, concentration(9-cis-Retinal) 6.2e-08 to 2.5e-06 M, concentration(unknown compound) 0.00125 mg/ml
Homo sapiens: aldehyde reductase (EC 1.1.1.21).
  - H+ + NADPH + 9-cis-Retinal => NADP+ + 9-cis-Retinol; rate law Competitive inhibition; recombinant; pH 7.5, 25 °C; concentration(9-cis-Retinal) 7e-07 to 9e-05 M, concentration(NADPH) 0.0002 M, Ki(Tween 80) 1e-05, concentration(unknown compound) 0.001 to 0.004 mg/ml, concentration(Tween 80) 1e-05 to 0.0002
Homo sapiens: aldehyde reductase (EC 1.1.1.21), AKR1B10 (O60218). Source: Structural basis for the high all-trans-retinaldehyde reductase activity of the tumor marker AKR1B10 (PMID 18087047).
  - H+ + NADPH + 9-cis-Retinal => NADP+ + 9-cis-Retinol; rate law Michaelis-Menten; recombinant; pH 7.4, 37 °C; kcat/Km(9-cis-Retinal) 2.167e+04 ± 2667 M^-1 s^-1, concentration(NADPH) 0.0005 M, Km(9-cis-Retinal) 0.0007 ± 0.0001 M, concentration(9-cis-Retinal) 7e-05 to 0.007 M, kcat 0.015 ± 0.001667 s^-1, concentration(unknown compound) 1e-05 to 0.0001 mg/ml
  - 9-cis-Retinal + NADPH + H+ => NADP+ + 9-cis-Retinol; concentration(9-cis-Retinal) 7e-05 to 0.007 M, concentration(Enzyme) 1e-05 to 0.0001 mg/ml, kcat 0.015 ± 0.001667 s^-1, concentration(NADPH) 0.0005 M, Km(9-cis-Retinal) 0.0007 ± 0.0001 M, kcat/Km(9-cis-Retinal) 2.167e+04 ± 3167 M^-1 s^-1
Homo sapiens: aldehyde reductase (EC 1.1.1.21), AKR1B1 (P15121). Source: Structural basis for the high all-trans-retinaldehyde reductase activity of the tumor marker AKR1B10 (PMID 18087047).
  - NADPH + H+ + 9-cis-Retinal => NADP+ + 9-cis-Retinol; rate law Michaelis-Menten; recombinant; pH 7.4, 37 °C; kcat/Km(9-cis-Retinal) 2.5e+04 ± 2833 M^-1 s^-1, kcat 0.01167 ± 0.001667 s^-1, concentration(unknown compound) 1e-06 to 4e-06 mg/ml, concentration(NADPH) 0.0005 M, Km(9-cis-Retinal) 0.0004 ± 0.0001 M, concentration(9-cis-Retinal) 4e-05 to 0.004 M